Glutathione biosynthesis in Vibrio cholerae serotype O1 (strain ATCC 39315 / El Tor Inaba N16961)

Class: Sulfur metabolism

Sub-pathway: glutathione from L-cysteine and L-glutamate
Step 1 of 2: Glutamate--cysteine ligase, gene gshA (VC_0556), UniProt Q9KUG5, EC 6.3.2.2
  L-cysteine + L-glutamate + ATP = gamma-L-glutamyl-L-cysteine + ADP + phosphate + H(+) [RHEA:13285]
  Evidence for the pathway: by sequence model
Step 2 of 2: Glutathione synthetase, gene gshB (VC_0468), UniProt Q9KUP7, EC 6.3.2.3
  gamma-L-glutamyl-L-cysteine + glycine + ATP = glutathione + ADP + phosphate + H(+) [RHEA:13557]
  Cofactors: Mg(2+), Mn(2+)
  Evidence for the pathway: by sequence model
